MNXR207094: reaction in the MetaNetX namespace

Reaction: UDP (MNXM1102128) + Xyl-L-Ser (protein) (MNXM1564120) + H(+) (MNXM1) = UDP-alpha-D-xylose (MNXM1363954) + protein-linked serine residue (glycosaminoglycan attachment site) (MNXM1563874)
Mass and charge balanced.
Compounds:
- UDP (MNXM1102128; chebi:58223), C9H11N2O12P2, charge -3, SMILES O=C1C=CN([C@@H]2O[C@H](COP(=O)([O-])OP(=O)([O-])[O-])[C@@H](O)[C@H]2O)C(=O)N1
- Xyl-L-Ser (protein) (MNXM1564120; vmhM:xser), C9H14N2O7*2, charge 0, SMILES [*]NC(=O)[C@H](CO[C@@H]1OC[C@@H](O)[C@H](O)[C@H]1O)NC([*])=O
- H(+) (MNXM1; mnx:PROTON), H, charge 1, SMILES [H+]
- UDP-alpha-D-xylose (MNXM1363954; chebi:57632), C14H20N2O16P2, charge -2, SMILES O=C1C=CN([C@@H]2O[C@H](COP(=O)([O-])OP(=O)([O-])O[C@H]3OC[C@@H](O)[C@H](O)[C@H]3O)[C@@H](O)[C@H]2O)C(=O)N1
- protein-linked serine residue (glycosaminoglycan attachment site) (MNXM1563874; vmhM:Ser_Gly_Ala_X_Gly), C4H6N2O3*2, charge 0, SMILES [*]NC(=O)[C@H](CO)NC([*])=O

The same reaction in each source database:
- VMH XYLTer: UDP-alpha-D-xylose(2-) + protein-linked serine residue (glycosaminoglycan attachment site) => h + UDP + Xyl-L-Ser (protein)
